Plant Extracts (part 13 of 21)
Homo sapiens, Comparative Toxicogenomics Database, MeSH D010936

- [Plant Extracts co-treated with Resveratrol] results in increased expression of OTUD3 mRNA (PMID 23557933)
- [Plant Extracts co-treated with Resveratrol] results in increased expression of OTUD4 mRNA (PMID 23557933)
- [Plant Extracts co-treated with Resveratrol] results in increased expression of OTULINL mRNA (PMID 23557933)
- [Plant Extracts co-treated with Resveratrol] results in decreased expression of OTX1 mRNA (PMID 23557933)
- [Plant Extracts co-treated with Resveratrol] results in decreased expression of OTX2 mRNA (PMID 23557933)
- [Plant Extracts co-treated with Resveratrol] results in decreased expression of OXLD1 mRNA (PMID 23557933)
- [Plant Extracts co-treated with Resveratrol] results in increased expression of OXR1 mRNA (PMID 23557933)
- [Plant Extracts co-treated with Resveratrol] results in decreased expression of OXT mRNA (PMID 23557933)
- [Plant Extracts co-treated with Resveratrol] results in decreased expression of P2RX2 mRNA (PMID 23557933)
- [Plant Extracts co-treated with Resveratrol] results in increased expression of P2RX4 mRNA (PMID 23557933)
- [Plant Extracts co-treated with Resveratrol] results in increased expression of P4HA1 mRNA (PMID 23557933)
- [Plant Extracts co-treated with Resveratrol] results in decreased expression of P4HA3 mRNA (PMID 23557933)
- [Plant Extracts co-treated with Resveratrol] results in increased expression of PACC1 mRNA (PMID 23557933)
- [Plant Extracts co-treated with Resveratrol] results in decreased expression of PACS1 mRNA (PMID 23557933)
- [Plant Extracts co-treated with Resveratrol] results in decreased expression of PADI1 mRNA (PMID 23557933)
- [Plant Extracts co-treated with Resveratrol] results in decreased expression of PADI3 mRNA (PMID 23557933)
- [Plant Extracts co-treated with Resveratrol] results in decreased expression of PAEP mRNA (PMID 23557933)
- [Plant Extracts co-treated with Resveratrol] results in increased expression of PAFAH1B1 mRNA (PMID 23557933)
- [Plant Extracts co-treated with Resveratrol] results in decreased expression of PAGE4 mRNA (PMID 23557933)
- [Plant Extracts co-treated with Resveratrol] results in decreased expression of PAGE5 mRNA (PMID 23557933)
- [Plant Extracts co-treated with Resveratrol] results in increased expression of PAGR1 mRNA (PMID 23557933)
- [Plant Extracts co-treated with Resveratrol] results in increased expression of PAK1 mRNA (PMID 23557933)
- [Plant Extracts co-treated with Resveratrol] results in increased expression of PAK1IP1 mRNA (PMID 23557933)
- [Plant Extracts co-treated with Resveratrol] results in decreased expression of PAK4 mRNA (PMID 23557933)
- [Plant Extracts co-treated with Resveratrol] results in decreased expression of PAK6 mRNA (PMID 23557933)
- [Plant Extracts co-treated with Resveratrol] results in decreased expression of PAK6-AS1 mRNA (PMID 23557933)
- [Plant Extracts co-treated with Resveratrol] results in decreased expression of PAMR1 mRNA (PMID 23557933)
- [Plant Extracts co-treated with Resveratrol] results in increased expression of PAN2 mRNA (PMID 23557933)
- [Plant Extracts co-treated with Resveratrol] results in increased expression of PANX1 mRNA (PMID 23557933)
- [Plant Extracts co-treated with Resveratrol] results in decreased expression of PANX2 mRNA (PMID 23557933)
- [Plant Extracts co-treated with Resveratrol] results in decreased expression of PAPLN mRNA (PMID 23557933)
- [Plant Extracts co-treated with Resveratrol] results in increased expression of PAPOLA mRNA (PMID 23557933)
- [Plant Extracts co-treated with Resveratrol] results in increased expression of PAPSS1 mRNA (PMID 23557933)
- Plant Extracts inhibits the reaction [[Paraquat co-treated with Maneb] results in increased oxidation of PARK7 protein] (PMID 34897981)
- Acetylcysteine inhibits the reaction [Plant Extracts results in increased cleavage of PARP1 protein] (PMID 31157515)
- [Arsenic Trioxide co-treated with Plant Extracts] results in increased cleavage of PARP1 protein (PMID 26160715)
- benzyloxycarbonylvalyl-alanyl-aspartyl fluoromethyl ketone inhibits the reaction [Plant Extracts results in increased cleavage of PARP1 protein] (PMID 31157515)
- Plant Extracts inhibits the reaction [[Arachidonic Acid co-treated with Iron] results in increased expression of PARP1 protein modified form] (PMID 30626086)
- Plant Extracts inhibits the reaction [tert-Butylhydroperoxide results in increased cleavage of PARP1 protein] (PMID 27050144)
- Plant Extracts results in decreased expression of and results in increased cleavage of PARP1 protein (PMID 33058988)
- Plant Extracts results in increased expression of and results in increased cleavage of PARP1 protein (PMID 25770932)
- [Plant Extracts co-treated with Resveratrol] results in increased expression of PARP12 mRNA (PMID 23557933)
- [Plant Extracts co-treated with Resveratrol] results in increased expression of PARP14 mRNA (PMID 23557933)
- [Plant Extracts co-treated with Resveratrol] results in decreased expression of PARP16 mRNA (PMID 23557933)
- [Plant Extracts co-treated with Resveratrol] results in increased expression of PARP16 mRNA (PMID 23557933)
- [Plant Extracts co-treated with Resveratrol] results in increased expression of PARP9 mRNA (PMID 23557933)
- [Plant Extracts co-treated with Resveratrol] results in decreased expression of PATL1 mRNA (PMID 23557933)
- [Plant Extracts co-treated with Resveratrol] results in decreased expression of PAX3 mRNA (PMID 23557933)
- [Plant Extracts co-treated with Resveratrol] results in decreased expression of PAX4 mRNA (PMID 23557933)
- [Plant Extracts co-treated with Resveratrol] results in decreased expression of PAX8 mRNA (PMID 23557933)
- [Plant Extracts co-treated with Resveratrol] results in increased expression of PBDC1 mRNA (PMID 23557933)
- Plant Extracts affects the reaction [Lipopolysaccharides affects the expression of PBK mRNA] (PMID 28070326)
- [Plant Extracts co-treated with Resveratrol] results in increased expression of PBRM1 mRNA (PMID 23557933)
- [Plant Extracts co-treated with Resveratrol] results in increased expression of PCBD2 mRNA (PMID 23557933)
- [Plant Extracts co-treated with Resveratrol] results in decreased expression of PCBP3 mRNA (PMID 23557933)
- [Plant Extracts co-treated with Resveratrol] results in decreased expression of PCBP4 mRNA (PMID 23557933)
- [Plant Extracts co-treated with Resveratrol] results in increased expression of PCCA mRNA (PMID 23557933)
- [Plant Extracts co-treated with Resveratrol] results in decreased expression of PCDH10 mRNA (PMID 23557933)
- [Plant Extracts co-treated with Resveratrol] results in decreased expression of PCDH8 mRNA (PMID 23557933)
- [Plant Extracts co-treated with Resveratrol] results in increased expression of PCF11 mRNA (PMID 23557933)
- [Plant Extracts co-treated with Resveratrol] results in increased expression of PCID2 mRNA (PMID 23557933)
- [Plant Extracts co-treated with Resveratrol] results in decreased expression of PCK1 mRNA (PMID 23557933)
- Plant Extracts inhibits the reaction [Glucose results in increased expression of PCK2 protein] (PMID 24262486)
- [Plant Extracts co-treated with Resveratrol] results in increased expression of PCMTD2 mRNA (PMID 23557933)
- [Plant Extracts co-treated with Resveratrol] results in decreased expression of PCOTH mRNA (PMID 23557933)
- [Plant Extracts co-treated with Resveratrol] results in decreased expression of PCSK1N mRNA (PMID 23557933)
- [Plant Extracts co-treated with Resveratrol] results in decreased expression of PCSK2 mRNA (PMID 23557933)
- [Plant Extracts co-treated with Resveratrol] results in increased expression of PCSK5 mRNA (PMID 23557933)
- [Plant Extracts co-treated with Resveratrol] results in increased expression of PCYT1A mRNA (PMID 23557933)
- [Plant Extracts co-treated with Resveratrol] results in decreased expression of PDCD1 mRNA (PMID 23557933)
- [Plant Extracts co-treated with Resveratrol] results in increased expression of PDCD10 mRNA (PMID 23557933)
- [Plant Extracts co-treated with Resveratrol] results in increased expression of PDCD4 mRNA (PMID 23557933)
- [Plant Extracts co-treated with Resveratrol] results in increased expression of PDCD5 mRNA (PMID 23557933)
- [Plant Extracts co-treated with Resveratrol] results in increased expression of PDCL mRNA (PMID 23557933)
- [Plant Extracts co-treated with Resveratrol] results in increased expression of PDE12 mRNA (PMID 23557933)
- Plant Extracts affects the reaction [Lipopolysaccharides affects the expression of PDE4B mRNA] (PMID 28070326)
- [Plant Extracts co-treated with Resveratrol] results in decreased expression of PDE6H mRNA (PMID 23557933)
- [Plant Extracts co-treated with Resveratrol] results in increased expression of PDE8A mRNA (PMID 23557933)
- [Plant Extracts co-treated with Resveratrol] results in decreased expression of PDGFB mRNA (PMID 23557933)
- [Plant Extracts co-treated with Resveratrol] results in decreased expression of PDGFRL mRNA (PMID 23557933)
- [Plant Extracts co-treated with Resveratrol] results in decreased expression of PDIA2 mRNA (PMID 23557933)
- [Plant Extracts co-treated with Resveratrol] results in increased expression of PDIA6 mRNA (PMID 23557933)
- [Plant Extracts co-treated with Resveratrol] results in increased expression of PDP2 mRNA (PMID 23557933)
- [Plant Extracts co-treated with Resveratrol] results in increased expression of PDS5B mRNA (PMID 23557933)
- [Plant Extracts co-treated with Resveratrol] results in increased expression of PDSS2 mRNA (PMID 23557933)
- [Plant Extracts co-treated with Resveratrol] results in increased expression of PDXDC1 mRNA (PMID 23557933)
- [Plant Extracts co-treated with Resveratrol] results in increased expression of PECAM1 mRNA (PMID 23557933)
- [Plant Extracts co-treated with Resveratrol] results in decreased expression of PEG3 mRNA (PMID 23557933)
- [Plant Extracts co-treated with Resveratrol] results in increased expression of PELI2 mRNA (PMID 23557933)
- [Plant Extracts co-treated with Resveratrol] results in decreased expression of PENK mRNA (PMID 23557933)
- [Plant Extracts co-treated with Resveratrol] results in decreased expression of PEX11A mRNA (PMID 23557933)
- [Plant Extracts co-treated with Resveratrol] results in increased expression of PEX13 mRNA (PMID 23557933)
- [Plant Extracts co-treated with Resveratrol] results in increased expression of PEX3 mRNA (PMID 23557933)
- [Plant Extracts co-treated with Resveratrol] results in decreased expression of PEX5L mRNA (PMID 23557933)
- [Plant Extracts co-treated with Resveratrol] results in increased expression of PFDN4 mRNA (PMID 23557933)
- [Plant Extracts co-treated with Resveratrol] results in increased expression of PFKFB2 mRNA (PMID 23557933)
- [Plant Extracts co-treated with Resveratrol] results in increased expression of PGCP mRNA (PMID 23557933)
- [Plant Extracts co-treated with Resveratrol] results in increased expression of PGD mRNA (PMID 23557933)
- [Plant Extracts co-treated with Resveratrol] results in decreased expression of PGF mRNA (PMID 23557933)
- [Plant Extracts co-treated with Resveratrol] results in increased expression of PGGT1B mRNA (PMID 23557933)
- [Plant Extracts co-treated with Resveratrol] results in increased expression of PGM2 mRNA (PMID 23557933)
- [Plant Extracts co-treated with Resveratrol] results in increased expression of PGM3 mRNA (PMID 23557933)
- [Plant Extracts co-treated with Resveratrol] results in increased expression of PGP mRNA (PMID 23557933)
- [Plant Extracts co-treated with Resveratrol] results in increased expression of PGS1 mRNA (PMID 23557933)
- [Plant Extracts co-treated with Resveratrol] results in increased expression of PHF11 mRNA (PMID 23557933)
- [Plant Extracts co-treated with Resveratrol] results in increased expression of PHF14 mRNA (PMID 23557933)
- [Plant Extracts co-treated with Resveratrol] results in increased expression of PHF20 mRNA (PMID 23557933)
- [Plant Extracts co-treated with Resveratrol] results in increased expression of PHF20L1 mRNA (PMID 23557933)
- [Plant Extracts co-treated with Resveratrol] results in decreased expression of PHF21B mRNA (PMID 23557933)
- [Plant Extracts co-treated with Resveratrol] results in decreased expression of PHF24 mRNA (PMID 23557933)
- [Plant Extracts co-treated with Resveratrol] results in increased expression of PHF3 mRNA (PMID 23557933)
- [Plant Extracts co-treated with Resveratrol] results in increased expression of PHF5A mRNA (PMID 23557933)
- [Plant Extracts co-treated with Resveratrol] results in increased expression of PHF6 mRNA (PMID 23557933)
- [Plant Extracts co-treated with Resveratrol] results in increased expression of PHF7 mRNA (PMID 23557933)
- [Plant Extracts co-treated with Resveratrol] results in increased expression of PHIP mRNA (PMID 23557933)
- [Plant Extracts co-treated with Resveratrol] results in decreased expression of PHLDA2 mRNA (PMID 23557933)
- [Plant Extracts co-treated with Resveratrol] results in decreased expression of PHLDA3 mRNA (PMID 23557933)
- [Plant Extracts co-treated with Resveratrol] results in decreased expression of PHOX2A mRNA (PMID 23557933)
- [Plant Extracts co-treated with Resveratrol] results in increased expression of PHTF2 mRNA (PMID 23557933)
- [Plant Extracts co-treated with Resveratrol] results in decreased expression of PHYHD1 mRNA (PMID 23557933)
- [Plant Extracts co-treated with Resveratrol] results in decreased expression of PI15 mRNA (PMID 23557933)
- [Plant Extracts co-treated with Resveratrol] results in increased expression of PI4K2B mRNA (PMID 23557933)
- [Plant Extracts co-treated with Resveratrol] results in decreased expression of PIANP mRNA (PMID 23557933)
- [Plant Extracts co-treated with Resveratrol] results in decreased expression of PIF1 mRNA (PMID 23557933)
- [Plant Extracts co-treated with Resveratrol] results in increased expression of PIGF mRNA (PMID 23557933)
- [Plant Extracts co-treated with Resveratrol] results in increased expression of PIGL mRNA (PMID 23557933)
- [Plant Extracts co-treated with Resveratrol] results in increased expression of PIGM mRNA (PMID 23557933)
- [Plant Extracts co-treated with Resveratrol] results in decreased expression of PIGR mRNA (PMID 23557933)
- [Plant Extracts co-treated with Resveratrol] results in increased expression of PIK3CA mRNA (PMID 23557933)
- [Plant Extracts co-treated with Resveratrol] results in decreased expression of PIK3R2 mRNA (PMID 23557933)
- [Plant Extracts co-treated with Resveratrol] results in increased expression of PIKFYVE mRNA (PMID 23557933)
- Plant Extracts inhibits the reaction [Contrast Media results in decreased expression of PIM1 protein] (PMID 25603236)
- Plant Extracts inhibits the reaction [Diatrizoate results in decreased expression of PIM1 protein] (PMID 25603236)
- [Plant Extracts co-treated with Resveratrol] results in decreased expression of PIM3 mRNA (PMID 23557933)
- [Plant Extracts co-treated with Resveratrol] results in decreased expression of PIMREG mRNA (PMID 23557933)
- [Plant Extracts co-treated with Resveratrol] results in increased expression of PINK1 mRNA (PMID 23557933)
- [Plant Extracts co-treated with Resveratrol] results in increased expression of PITPNB mRNA (PMID 23557933)
- [Plant Extracts co-treated with Resveratrol] results in decreased expression of PITX2 mRNA (PMID 23557933)
- [Plant Extracts co-treated with Resveratrol] results in decreased expression of PITX3 mRNA (PMID 23557933)
- [Plant Extracts co-treated with Resveratrol] results in increased expression of PJA2 mRNA (PMID 23557933)
- [Plant Extracts co-treated with Resveratrol] results in decreased expression of PKD1L3 mRNA (PMID 23557933)
- [Plant Extracts co-treated with Resveratrol] results in increased expression of PKD2 mRNA (PMID 23557933)
- [Plant Extracts co-treated with Resveratrol] results in decreased expression of PKD2L1 mRNA (PMID 23557933)
- [Plant Extracts co-treated with Resveratrol] results in decreased expression of PKDCC mRNA (PMID 23557933)
- [Plant Extracts co-treated with Resveratrol] results in decreased expression of PKLR mRNA (PMID 23557933)
- [Plant Extracts co-treated with Resveratrol] results in decreased expression of PKMYT1 mRNA (PMID 23557933)
- [Plant Extracts co-treated with Resveratrol] results in increased expression of PKNOX1 mRNA (PMID 23557933)
- [Plant Extracts co-treated with Resveratrol] results in decreased expression of PKNOX2 mRNA (PMID 23557933)
- [Plant Extracts co-treated with Resveratrol] results in decreased expression of PKP3 mRNA (PMID 23557933)
- [Plant Extracts co-treated with Resveratrol] results in decreased expression of PLA1A mRNA (PMID 23557933)
- [Plant Extracts co-treated with Resveratrol] results in decreased expression of PLA2G12B mRNA (PMID 23557933)
- [Plant Extracts co-treated with Resveratrol] results in decreased expression of PLA2G2A mRNA (PMID 23557933)
- [Plant Extracts co-treated with Resveratrol] results in decreased expression of PLA2G2D mRNA (PMID 23557933)
- [Plant Extracts co-treated with Resveratrol] results in decreased expression of PLA2G2E mRNA (PMID 23557933)
- [Plant Extracts co-treated with Resveratrol] results in decreased expression of PLA2G2F mRNA (PMID 23557933)
- [Plant Extracts co-treated with Resveratrol] results in increased expression of PLA2G4A mRNA (PMID 23557933)
- [Plant Extracts co-treated with Resveratrol] results in decreased expression of PLA2G4D mRNA (PMID 23557933)
- [Plant Extracts co-treated with Resveratrol] results in increased expression of PLAA mRNA (PMID 23557933)
- [Plant Extracts co-treated with Resveratrol] results in decreased expression of PLAC9 mRNA (PMID 23557933)
- [Plant Extracts results in increased abundance of Cannabinoids] inhibits the reaction [TNF protein results in increased expression of PLAT mRNA] (PMID 31250491)
- Plant Extracts affects the reaction [Lipopolysaccharides affects the expression of PLAU mRNA] (PMID 28070326)
- Plant Extracts inhibits the reaction [SP1 protein binds to PLAU promoter] (PMID 23201449)
- Plant Extracts inhibits the reaction [TGFB1 protein results in increased activity of PLAU protein] (PMID 35146896)
- Plant Extracts inhibits the reaction [TGFB1 protein results in increased expression of PLAU protein] (PMID 28258635)
- Plant Extracts results in decreased expression of and results in decreased activity of PLAU protein (PMID 23201449)
- [Plant Extracts results in increased abundance of Cannabinoids] inhibits the reaction [TNF protein results in increased expression of PLAUR mRNA] (PMID 31250491)
- [Plant Extracts co-treated with Resveratrol] results in increased expression of PLCD1 mRNA (PMID 23557933)
- [Plant Extracts co-treated with Resveratrol] results in decreased expression of PLCD3 mRNA (PMID 23557933)
- [Plant Extracts co-treated with Resveratrol] results in decreased expression of PLCD4 mRNA (PMID 23557933)
- [Plant Extracts co-treated with Resveratrol] results in increased expression of PLCG2 mRNA (PMID 23557933)
- [Plant Extracts co-treated with Resveratrol] results in increased expression of PLD1 mRNA (PMID 23557933)
- [Plant Extracts co-treated with Resveratrol] results in decreased expression of PLD5 mRNA (PMID 23557933)
- [Plant Extracts co-treated with Resveratrol] results in increased expression of PLEK mRNA (PMID 23557933)
- [Plant Extracts co-treated with Resveratrol] results in increased expression of PLEKHA8 mRNA (PMID 23557933)
- [Plant Extracts co-treated with Resveratrol] results in decreased expression of PLEKHB1 mRNA (PMID 23557933)
- [Plant Extracts co-treated with Resveratrol] results in increased expression of PLEKHB2 mRNA (PMID 23557933)
- [Plant Extracts co-treated with Resveratrol] results in decreased expression of PLEKHG5 mRNA (PMID 23557933)
- [Plant Extracts co-treated with Resveratrol] results in increased expression of PLGRKT mRNA (PMID 23557933)
- [Plant Extracts co-treated with Resveratrol] results in increased expression of PLIN3 mRNA (PMID 23557933)
- [Plant Extracts co-treated with Resveratrol] results in decreased expression of PLIN4 mRNA (PMID 23557933)
- [Plant Extracts co-treated with Resveratrol] results in increased expression of PLK4 mRNA (PMID 23557933)
- [Plant Extracts co-treated with Resveratrol] results in increased expression of PLPBP mRNA (PMID 23557933)
- [Plant Extracts co-treated with Resveratrol] results in decreased expression of PLPP2 mRNA (PMID 23557933)
- [Plant Extracts co-treated with Resveratrol] results in increased expression of PLSCR1 mRNA (PMID 23557933)
- [Plant Extracts co-treated with Resveratrol] results in decreased expression of PLSCR3 mRNA (PMID 23557933)
- [Plant Extracts co-treated with Resveratrol] results in decreased expression of PML mRNA (PMID 23557933)
- [Plant Extracts co-treated with Resveratrol] results in increased expression of PMPCA mRNA (PMID 23557933)
- [Plant Extracts co-treated with Resveratrol] results in increased expression of PMS2 mRNA (PMID 23557933)
- [Plant Extracts co-treated with Resveratrol] results in decreased expression of PMS2P5 mRNA (PMID 23557933)
- [Plant Extracts co-treated with Resveratrol] results in decreased expression of PNLIPRP1 mRNA (PMID 23557933)
- [Plant Extracts co-treated with Resveratrol] results in increased expression of PNO1 mRNA (PMID 23557933)
- [Plant Extracts co-treated with Resveratrol] results in decreased expression of PNPLA2 mRNA (PMID 23557933)
- [Plant Extracts co-treated with Resveratrol] results in increased expression of PNPLA8 mRNA (PMID 23557933)
- [Plant Extracts co-treated with Resveratrol] results in increased expression of PNPT1 mRNA (PMID 23557933)
- [Plant Extracts co-treated with Resveratrol] results in decreased expression of PNRC1 mRNA (PMID 23557933)
- [Plant Extracts co-treated with Resveratrol] results in increased expression of PNRC2 mRNA (PMID 23557933)
- [Plant Extracts co-treated with Resveratrol] results in increased expression of POC5 mRNA (PMID 23557933)
- [Plant Extracts co-treated with Resveratrol] results in decreased expression of PODNL1 mRNA (PMID 23557933)
- [Plant Extracts co-treated with Resveratrol] results in increased expression of POGK mRNA (PMID 23557933)
- [Plant Extracts co-treated with Resveratrol] results in increased expression of POGLUT1 mRNA (PMID 23557933)
- [Plant Extracts co-treated with Resveratrol] results in increased expression of POLA1 mRNA (PMID 23557933)
- [Plant Extracts co-treated with Resveratrol] results in increased expression of POLDIP3 mRNA (PMID 23557933)
- [Plant Extracts co-treated with Resveratrol] results in increased expression of POLG2 mRNA (PMID 23557933)
- [Plant Extracts co-treated with Resveratrol] results in increased expression of POLI mRNA (PMID 23557933)
- [Plant Extracts co-treated with Resveratrol] results in increased expression of POLK mRNA (PMID 23557933)
- [Plant Extracts co-treated with Resveratrol] results in increased expression of POLR1C mRNA (PMID 23557933)
- [Plant Extracts co-treated with Resveratrol] results in increased expression of POLR1E mRNA (PMID 23557933)
- [Plant Extracts co-treated with Resveratrol] results in decreased expression of POLR1H mRNA (PMID 23557933)
- [Plant Extracts co-treated with Resveratrol] results in increased expression of POLR1H mRNA (PMID 23557933)
- [Plant Extracts co-treated with Resveratrol] results in increased expression of POLR2B mRNA (PMID 23557933)
- [Plant Extracts co-treated with Resveratrol] results in increased expression of POLR2G mRNA (PMID 23557933)
- [Plant Extracts co-treated with Resveratrol] results in increased expression of POLR2I mRNA (PMID 23557933)
- [Plant Extracts co-treated with Resveratrol] results in decreased expression of POLR2L mRNA (PMID 23557933)
- [Plant Extracts co-treated with Resveratrol] results in increased expression of POLR3B mRNA (PMID 23557933)
- [Plant Extracts co-treated with Resveratrol] results in increased expression of POLR3F mRNA (PMID 23557933)
- [Plant Extracts co-treated with Resveratrol] results in decreased expression of POM121 mRNA (PMID 23557933)
- [Plant Extracts co-treated with Resveratrol] results in decreased expression of POM121C mRNA (PMID 23557933)
- [Plant Extracts co-treated with Resveratrol] results in decreased expression of POM121L10P mRNA (PMID 23557933)
- [Plant Extracts co-treated with Resveratrol] results in decreased expression of POM121L12 mRNA (PMID 23557933)
- [Plant Extracts co-treated with Resveratrol] results in decreased expression of POMGNT2 mRNA (PMID 23557933)
- [Plant Extracts co-treated with Resveratrol] results in increased expression of PON2 mRNA (PMID 23557933)
- [Plant Extracts co-treated with Resveratrol] results in increased expression of POP5 mRNA (PMID 23557933)
- [Plant Extracts co-treated with Resveratrol] results in increased expression of POT1 mRNA (PMID 23557933)
- [Plant Extracts co-treated with Resveratrol] results in decreased expression of POTEC mRNA (PMID 23557933)
- [Plant Extracts co-treated with Resveratrol] results in decreased expression of POU2F3 mRNA (PMID 23557933)
- [Plant Extracts co-treated with Resveratrol] results in decreased expression of POU3F2 mRNA (PMID 23557933)
- [Plant Extracts co-treated with Resveratrol] results in decreased expression of POU3F3 mRNA (PMID 23557933)
- [Plant Extracts co-treated with Resveratrol] results in decreased expression of POU5F1 mRNA (PMID 23557933)
- [Plant Extracts co-treated with Resveratrol] results in decreased expression of POU5F2 mRNA (PMID 23557933)
- [Plant Extracts co-treated with Resveratrol] results in decreased expression of POU6F2 mRNA (PMID 23557933)
- [Plant Extracts co-treated with Resveratrol] results in increased expression of PPA2 mRNA (PMID 23557933)
- MK-886 inhibits the reaction [Plant Extracts results in increased activity of PPARA protein] (PMID 15975614)
- Plant Extracts binds to and results in increased activity of PPARA protein (PMID 23603006, 24454499)
- Plant Extracts inhibits the reaction [Oleic Acid results in decreased expression of PPARA mRNA] (PMID 23603006)
- Plant Extracts inhibits the reaction [Oleic Acid results in decreased expression of PPARA protein] (PMID 23603006)
- Plant Extracts binds to and results in increased activity of PPARG protein (PMID 24454499)
- Plant Extracts inhibits the reaction [Hydrogen Peroxide results in increased degradation of PPARG protein] (PMID 25305479)
- Plant Extracts affects the reaction [Lipopolysaccharides affects the expression of PPBP mRNA] (PMID 28070326)
- [Plant Extracts co-treated with Resveratrol] results in increased expression of PPHLN1 mRNA (PMID 23557933)
- [Plant Extracts co-treated with Resveratrol] results in decreased expression of PPL mRNA (PMID 23557933)
- [Plant Extracts co-treated with Resveratrol] results in increased expression of PPM1A mRNA (PMID 23557933)
- [Plant Extracts co-treated with Resveratrol] results in increased expression of PPM1B mRNA (PMID 23557933)
- [Plant Extracts co-treated with Resveratrol] results in increased expression of PPM1D mRNA (PMID 23557933)
- [Plant Extracts co-treated with Resveratrol] results in increased expression of PPP1CB mRNA (PMID 23557933)
- [Plant Extracts co-treated with Resveratrol] results in increased expression of PPP1CC mRNA (PMID 23557933)
- [Plant Extracts co-treated with Resveratrol] results in decreased expression of PPP1R11 mRNA (PMID 23557933)
- [Plant Extracts co-treated with Resveratrol] results in decreased expression of PPP1R13L mRNA (PMID 23557933)
- [Plant Extracts co-treated with Resveratrol] results in decreased expression of PPP1R14D mRNA (PMID 23557933)
- [Plant Extracts co-treated with Resveratrol] results in decreased expression of PPP1R15A mRNA (PMID 23557933)
- [Plant Extracts co-treated with Resveratrol] results in decreased expression of PPP1R18 mRNA (PMID 23557933)
- [Plant Extracts co-treated with Resveratrol] results in decreased expression of PPP1R1A mRNA (PMID 23557933)
- [Plant Extracts co-treated with Resveratrol] results in decreased expression of PPP1R27 mRNA (PMID 23557933)
- [Plant Extracts co-treated with Resveratrol] results in increased expression of PPP2CA mRNA (PMID 23557933)
- [Plant Extracts co-treated with Resveratrol] results in increased expression of PPP2R2D mRNA (PMID 23557933)
- [Plant Extracts co-treated with Resveratrol] results in increased expression of PPP2R3C mRNA (PMID 23557933)
- [Plant Extracts co-treated with Resveratrol] results in increased expression of PPP3CA mRNA (PMID 23557933)
- [Plant Extracts co-treated with Resveratrol] results in decreased expression of PPP3R2 mRNA (PMID 23557933)
- [Plant Extracts co-treated with Resveratrol] results in increased expression of PPP4R2 mRNA (PMID 23557933)
- [Plant Extracts co-treated with Resveratrol] results in increased expression of PPP4R3A mRNA (PMID 23557933)
- [Plant Extracts co-treated with Resveratrol] results in increased expression of PPP4R3B mRNA (PMID 23557933)
- [Plant Extracts co-treated with Resveratrol] results in increased expression of PPTC7 mRNA (PMID 23557933)
- [Plant Extracts co-treated with Resveratrol] results in increased expression of PPWD1 mRNA (PMID 23557933)
- [Plant Extracts co-treated with Resveratrol] results in decreased expression of PPY2P mRNA (PMID 23557933)
- [Plant Extracts co-treated with Resveratrol] results in decreased expression of PRAF2 mRNA (PMID 23557933)
- [Plant Extracts co-treated with Resveratrol] results in decreased expression of PRAMEF15 mRNA (PMID 23557933)
- [Plant Extracts co-treated with Resveratrol] results in decreased expression of PRAMEF19 mRNA (PMID 23557933)
- [Plant Extracts co-treated with Resveratrol] results in decreased expression of PRAMEF20 mRNA (PMID 23557933)
- [Plant Extracts co-treated with Resveratrol] results in decreased expression of PRAMEF22 mRNA (PMID 23557933)
- [Plant Extracts co-treated with Resveratrol] results in decreased expression of PRAMEF5 mRNA (PMID 23557933)
- [Plant Extracts co-treated with Resveratrol] results in decreased expression of PRAMEF7 mRNA (PMID 23557933)
